Impact of P
The two coin sides of bacterial extracellular membrane nanovesicles: atherosclerosis trigger or remedy. Konstantin A. Lusta, et al. Discov Nano. 2024 Dec;19(1). PMC11557815, F3

The impact of P. gingivalis-derived BEMNs containing virulence factors, including gingipains (Kgp and RgpA) on the process of inflammation in a vessel wall and ASCVD development. A Secretion of BEMNs from P. gingivalis in gingivae. B Penetration of P. gingivalis-derived BEMNs into VECs through the lipid microdomains and the release of Rgp and Kgp into the cytoplasm. These toxins promote the expression of cytokines and chemokines. Putative introduction of engineered BEMNs loaded with drugs into VECs and the release of Rgp and Kgp inhibitors. C BEMNs induce degradation of cellular tight junctions. BEMN-derived gingipains promote the release of chemokine, followed by the recruitment of neutrophils, monocytes, SMPCs, platelet cells, B cells, and T cells into endothelial intima. Gingipains of BEMNs stimulate the expression of IFN-γ, which promotes formation of B7-H1 receptors on the surface of monocytes, T cells, B cells, and DCs. Differentiation of monocytes in Mphs and DCs; BEMN-derived Rgp/Kgp induce dedifferentiation of VSMCs, their phenotypic switching to Mphs-like cells, and migration from media to intima. Engulfment of oxLDL and mLDL by monocyte-derived Mphs and VSMC-derived macrophage-like cells, followed by their transformation into foam cells and AS progression. D Chemokines cause conformational changes of G protein-coupled receptors (GPCRs) on the immune cell surface thus triggering GTP-ATP-cAMP-PKA pathway with subsequent regulation of associated gene expression, leading to ASCVD progression. E Growth factors, PDGF, and pro-inflammatory cytokines induce participation of MYOCD-SRF regulatory module in “phenotypic switching” of VSMCs

Automatic matches of the figure's words to Homo sapiens gene names (unchecked): IL13, IL6, CCL5, CXCL16, SRF, MYOCD, RUNX2, PECAM1
